Type: protein
Organism: Homo sapiens

Curated causal relations that act on it:
calcium(2+) (small molecule) up-regulates the activity of [this protein] by chemical activation.
  Evidence (PMID 22535893; Homo sapiens): Cadherins are Ca(2+)-dependent cell-cell adhesion molecules that play critical roles in animal morphogenesis.

Regulated entity: CDH22
Identifier: Q9UJ99
Protein name: Cadherin-22